# dolichyl N-acetyl-alpha-D-glucosaminyl phosphate 3-beta-D-2,3-diacetamido-2,3-dideoxy-beta-D-glucuronosyltransferase
KEGG ortholog K21305
Symbol: aglC
EC: 2.4.1.335

Functional classification
- KEGG Orthology (KO) > Brite Hierarchies > Protein families: metabolism > Glycosyltransferases
- Enzymes > 2. Transferases > 2.4  Glycosyltransferases > 2.4.1  Hexosyltransferases > 2.4.1.335  dolichyl N-acetyl-alpha-D-glucosaminyl phosphate 3-beta-D-2,3-diacetamido-2,3-dideoxy-beta-D-glucuronosyltransferase
- Glycosyltransferases > N-Glycan biosynthesis > Dol-linked oligosaccharide

Cross-references
- COG: COG1215
- CAZy: GT2

References
- Larkin A et al. Biochemical evidence for an alternate pathway in N-linked glycoprotein biosynthesis. Nat Chem Biol 9:367-73 (2013) doi:10.1038/nchembio.1249
